# flavonol 3-sulfotransferase
KEGG ortholog K13270
EC: 2.8.2.25

Reactions catalysed:
* 3'-Phosphoadenylyl sulfate + Quercetin <=> Adenosine 3',5'-bisphosphate + Quercetin 3-sulfate (R02159)

Pathways:
* Flavone and flavonol biosynthesis (map00944)

Functional classification:
* Enzymes > 2. Transferases > 2.8  Transferring sulfur-containing groups > 2.8.2  Sulfotransferases > 2.8.2.25  flavonol 3-sulfotransferase

Cross-references:
* GO: 0047894

References:
* Varin L and Ibrahim RK. Novel flavonol 3-sulfotransferase. Purification, kinetic properties, and partial amino acid sequence. J Biol Chem 267:1858-63 (1992) PMID:1309801
* Ananvoranich S et al. Cloning and regulation of flavonol 3-sulfotransferase in cell-suspension cultures of Flaveria bidentis. Plant Physiol 106:485-91 (1994) PMID:7991681
